PIK3C2G (Homo sapiens): relations recorded in HumanCyc
Pathway Commons derived these pairs by rule from the database's reactions. Any PMIDs belong to those reactions, and may not test the pair.

PIK3C2G catalyses a step that follows the step catalysed by INPP5E [PMID 7624799, 7713498, 7721860, 7761412, 8246984, 8634694 and 13 more]; INPP5F [PMID 9247130, 11274189].
PIK3C2G catalyses a step that precedes the step catalysed by INPP4A [PMID 7608176, 7624799, 8132601, 9113989, 9247130, 9286278 and 13 more]; INPP4B [PMID 7608176, 7624799, 9113989, 9247130, 9286278, 9295334 and 12 more].